5-methyl-3-oxo-hexanoyl-ACP (cpd11521) in ModelSEED biochemistry

formula C18H31N2O9PRS, charge -1, mass 483.0

Synonyms: 5-methyl-3-oxohexanoyl-[ACP]

Formed in:
- Malonyl-acyl-carrierprotein- + isovaleryl-ACP <=> CO2 + ACP + 5-methyl-3-oxo-hexanoyl-ACP (rxn05384, EC 2.3.1.0)
- Isovaleryl-CoA + Malonyl-acyl-carrierprotein- <=> CoA + CO2 + H+ + 5-methyl-3-oxo-hexanoyl-ACP (rxn51519)
Consumed in:
- NADPH + H+ + 5-methyl-3-oxo-hexanoyl-ACP <=> NADP + 5-methyl-3-hydroxy-hexanoyl-ACP (rxn05385, EC 1.1.1.0)
- NADPH + H+ + 5-methyl-3-oxo-hexanoyl-ACP <=> NADP + (3R)-hydroxy-5-methylhexanoyl-[ACP] (rxn53828)